Porphobilinogen deaminase (gene HMBS, UniProt P08397, HMDBP00358, locus 11q23.3); also called HMBS, Hydroxymethylbilane synthase, PBG-D, Pre-uroporphyrinogen synthase

Organism: Homo sapiens
EC: 2.5.1.61
Location: Cytoplasm (Probable)
General function: Involved in hydroxymethylbilane synthase activity
Specific function: Tetrapolymerization of the monopyrrole PBG into the hydroxymethylbilane pre-uroporphyrinogen in several discrete steps.
Domains: Porphobil_deam (PF01379), Porphobil_deamC (PF03900)

Reactions:
reaction R00084 (experimental data)

Associated metabolites:
Heme; Formyl-CoA; Porphobilinogen; Hydroxymethylbilane; Ammonia; Water

Pathways:
Acute Intermittent Porphyria (SMP00344); Congenital Erythropoietic Porphyria (CEP) or Gunther Disease (SMP00345); Hereditary Coproporphyria (HCP) (SMP00342); Porphyria Variegata (PV) (SMP00346); Porphyrin and chlorophyll metabolism (map00860); Porphyrin Metabolism (SMP00024); protoporphyrin-IX biosynthesis

Gene Ontology:
Biological process: small molecule metabolic process; response to zinc ion; response to drug; response to hypoxia; response to estradiol stimulus; response to amino acid stimulus; organ regeneration; cellular response to dexamethasone stimulus; response to methylmercury; cellular response to amine stimulus; cellular response to antibiotic; response to cobalt ion; cellular response to arsenic-containing substance; heme biosynthetic process; protoporphyrinogen IX biosynthetic process; astrocyte differentiation; cellular response to cytokine stimulus; cellular response to lead ion; peptidyl-pyrromethane cofactor linkage; response to carbohydrate stimulus; response to vitamin
Cellular component: cytosol; nucleus; axon; condensed chromosome
Function: catalytic activity; transferase activity; transferase activity, transferring alkyl or aryl (other than methyl) groups; hydroxymethylbilane synthase activity
Molecular function: carboxylic acid binding; amine binding; coenzyme binding; hydroxymethylbilane synthase activity; uroporphyrinogen-III synthase activity
Process: metabolic process; biosynthetic process; cellular biosynthetic process; heterocycle biosynthetic process; tetrapyrrole biosynthetic process; macromolecule metabolic process; macromolecule modification; protein modification process; post-translational protein modification; protein-cofactor linkage; peptidyl-pyrromethane cofactor linkage

References:
PMID 14702039, PMID 15489334, PMID 19413330, PMID 2875434, PMID 3816774, PMID 7916736, PMID 3422427, PMID 2609111, PMID 19207107, PMID 18936296, PMID 2243128, PMID 1714233, PMID 1496994, PMID 1427766, PMID 1301948, PMID 8262523, PMID 8401516, PMID 8268934, PMID 8270254, PMID 8270256, PMID 8081367, PMID 7866402, PMID 7962538, PMID 7757070, PMID 8825929, PMID 9199558, PMID 9225970, PMID 9654202, PMID 9463797, PMID 10494093, PMID 10453740, PMID 10502788, PMID 10657149, PMID 10602775, PMID 11399210, PMID 11030413, PMID 10782018, PMID 11013452, PMID 12406973, PMID 12372055, PMID 11857754, PMID 14669009, PMID 14970743, PMID 15669678